Dopamine
Ovis aries, Comparative Toxicogenomics Database, MeSH D004298

Interactions in context:
- PTGS1 protein results in increased activity of and results in increased oxidation of Dopamine (PMID 19374330)
- [PTGS1 protein results in increased activity of and results in increased oxidation of Dopamine] which results in increased chemical synthesis of Reactive Oxygen Species (PMID 19374330)
- [[PTGS1 protein results in increased activity of and results in increased oxidation of Dopamine] which results in increased chemical synthesis of Reactive Oxygen Species] which results in increased abundance of 8-Hydroxy-2'-Deoxyguanosine (PMID 19374330)
